SLC9D1 (transmembrane and coiled-coil domains 3)
Signalling relations curated in SPIKE. Organism: Homo sapiens.

Upstream: MYC inhibits (-) SLC9D1 by transcription regulation. MYC putative target genes [Zeller 2006, PMID 17093053]